Type: protein
Organism: Homo sapiens

Curated causal relations that act on it:
- GPHN (Gephyrin) up-regulates the activity of [this protein] by binding.
  Evidence (PMID 25882190; Homo sapiens, neuron): Gephyrin is believed to act as a scaffold at inhibitory synapses, in a manner analogous to that of the prototypic excitatory synaptic scaffold, PSD-95. The best-known function of gephyrin is to bring the inhibitory synaptic receptors and to stabilize them at the inhibitory synapses. gephyrin interacts with NL-2 and collybistin, suggesting that it may be critical for the maturation or maintenance of inhibitory synapses.
- NRXN1 (Neurexin-1-beta) up-regulates the activity of [this protein] by binding.
  Evidence (PMID 22626543; Homo sapiens, brain): The neurexin–NL2 interaction is sufficient to induce GABAergic differentiation and clustering of GABAARs at postsynaptic sites
- NRXN1 (Neurexin-1) up-regulates the activity of [this protein] by binding.
  Evidence (PMID 22626542; Homo sapiens, brain): The neurexin–NL2 interaction is sufficient to induce GABAergic differentiation and clustering of GABAARs at postsynaptic sites.
- NRXN2 (Neurexin-2-beta) up-regulates the activity of [this protein] by binding.
  Evidence (PMID 22626545; Homo sapiens, brain): The neurexin–NL2 interaction is sufficient to induce GABAergic differentiation and clustering of GABAARs at postsynaptic sites
- NRXN2 (Neurexin-2) up-regulates the activity of [this protein] by binding.
  Evidence (PMID 22626544; Homo sapiens): The neurexin–NL2 interaction is sufficient to induce GABAergic differentiation and clustering of GABAARs at postsynaptic sites
- NRXN3 (Neurexin-3) up-regulates the activity of [this protein] by binding.
  Evidence (PMID 22626547; Homo sapiens, brain): The neurexin–NL2 interaction is sufficient to induce GABAergic differentiation and clustering of GABAARs at postsynaptic sites
- NRXN3 (Neurexin-3-beta) up-regulates the activity of [this protein] by binding.
  Evidence (PMID 22626546; Homo sapiens, brain): The neurexin–NL2 interaction is sufficient to induce GABAergic differentiation and clustering of GABAARs at postsynaptic sites

Regulated entity: NLGN2
Identifier: Q8NFZ4
Protein name: Neuroligin-2